Organism: Homo sapiens

Steps (the source gives no order; links and order are inferred where one step's product is used by another):

1. Complex assembly
Inputs: Src-Yes-Fyn [cytoplasm] + FAK (PTK2) {active, O4'-phospho-L-tyrosine at 397} [focal adhesion]
Outputs: FAK/Src-Yes-Fyn {active, form 1} [focal adhesion]
Where:
  Src-Yes-Fyn = any of Yes (YES1), Src, Fyn
  FAK/Src-Yes-Fyn {active, form 1} = complex of FAK (PTK2) {active, O4'-phospho-L-tyrosine at 397}, Src-Yes-Fyn-active (LCK) {active}
  Src-Yes-Fyn-active (LCK) {active} = any of Yes (YES1) {O4'-phospho-L-tyrosine at 425}, Src {O4'-phospho-L-tyrosine at 419}, Fyn {O4'-phospho-L-tyrosine at 420}
References, PMID: 11279163, 10373530, 11909938, 1385445, 10512882, 17325207, 7509446, 8816475
Leads to: step 2

2.
Inputs: FAK/Src-Yes-Fyn {active, form 1}
Outputs: FAK/Src-Yes-Fyn {active, form 2}
Location: focal adhesion
Where:
  FAK/Src-Yes-Fyn {active, form 2} = complex of FAK (PTK2) {active, O4'-phospho-L-tyrosine at 397, O4'-phospho-L-tyrosine at 407, O4'-phospho-L-tyrosine at 576, O4'-phospho-L-tyrosine at 577, O4'-phospho-L-tyrosine at 861, O4'-phospho-L-tyrosine at 925}, Src-Yes-Fyn-active (LCK) {active}
References, PMID: 9032297, 7997267, 10512882, 8816475, 10373530
Leads to: step 43, step 19, step 44, step 37, step 24, step 33, step 30, step 3, step 38, step 39, step 40, step 45, step 41, step 13, step 46, step 35

3. Complex assembly
Inputs: p130 CAS (BCAR1) + FAK/Src-Yes-Fyn {active, form 2} [focal adhesion]
Outputs: FAK/Src-Yes-Fyn/p130 CAS {active} [focal adhesion]
Where:
  FAK/Src-Yes-Fyn/p130 CAS {active} = complex of FAK (PTK2) {active, O4'-phospho-L-tyrosine at 397, O4'-phospho-L-tyrosine at 407, O4'-phospho-L-tyrosine at 576, O4'-phospho-L-tyrosine at 577, O4'-phospho-L-tyrosine at 861, O4'-phospho-L-tyrosine at 925}, p130 CAS (BCAR1) {O4'-phospho-L-tyrosine}, Src-Yes-Fyn-active (LCK) {active}
References, PMID: 11839772, 11604500, 7542255, 18793427, 9032297, 10385525, 8662921, 9425168
Leads to: step 4, step 18

4. Complex assembly
Inputs: Crk + FAK/Src-Yes-Fyn/p130 CAS {active} [focal adhesion]
Outputs: FAK/Src-Yes-Fyn/p130 CAS/CRK {active} [focal adhesion]
Where:
  FAK/Src-Yes-Fyn/p130 CAS/CRK {active} = complex of FAK (PTK2) {active, O4'-phospho-L-tyrosine at 397, O4'-phospho-L-tyrosine at 407, O4'-phospho-L-tyrosine at 576, O4'-phospho-L-tyrosine at 577, O4'-phospho-L-tyrosine at 861, O4'-phospho-L-tyrosine at 925}, p130 CAS (BCAR1) {O4'-phospho-L-tyrosine}, Src-Yes-Fyn-active (LCK) {active}, Crk
References, PMID: 10976102, 10385525
Leads to: step 5, step 14

5. Complex assembly
Inputs: DOCK1/ELMO1 + FAK/Src-Yes-Fyn/p130 CAS/CRK {active} [focal adhesion]
Outputs: FAK/Src-Yes-Fyn/p130 CAS/CRK/DOCK1/ELMO1 {active} [lamellipodium]
Where:
  DOCK1/ELMO1 = complex of DOCK1, ELMO1
  FAK/Src-Yes-Fyn/p130 CAS/CRK/DOCK1/ELMO1 {active} = complex of FAK (PTK2) {active, O4'-phospho-L-tyrosine at 397, O4'-phospho-L-tyrosine at 407, O4'-phospho-L-tyrosine at 576, O4'-phospho-L-tyrosine at 577, O4'-phospho-L-tyrosine at 861, O4'-phospho-L-tyrosine at 925}, p130 CAS (BCAR1) {O4'-phospho-L-tyrosine}, ELMO1, Src-Yes-Fyn-active (LCK) {active}, Crk, DOCK1 {active}
References, PMID: 12615911
Leads to: step 6

6.
Inputs: RAC1/GDP {inactive, form 1} + GTP
Outputs: GDP + RAC1/GTP {active, form 1}
Catalysed by: FAK/Src-Yes-Fyn/p130 CAS/CRK/DOCK1/ELMO1 {active} [lamellipodium]
Where:
  RAC1/GDP {inactive, form 1} = complex of Rac1, GDP
  RAC1/GTP {active, form 1} = complex of Rac1, GTP
References, PMID: 11839772, 12615911, 9808620, 18793427, 9860979
Leads to: step 7, step 36, step 12, cell migration, substrate adhesion-dependent cell spreading, endocytosis

7. Complex assembly
Inputs: PAK1 (dimer) {inactive}
Outputs: 2 PAK1 {active, phosphorylated residue}
Catalysed by: RAC1/GTP {active, form 1}
Where:
  PAK1 (dimer) {inactive} = complex of 2 PAK1
References, PMID: 12167697, 10791986, 12876277
Leads to: step 8, step 11

8.
Inputs: MKK4 (MAP2K4)
Outputs: MKK4 (MAP2K4) {active, O-phospho-L-serine at 257, O-phospho-L-threonine at 261}
Catalysed by: PAK1 {active, phosphorylated residue}
References, PMID: 10385525, 10791986
Leads to: step 9

9.
Inputs: JNK1-2
Outputs: JNK1-2-active (MAPK8) {active}
Catalysed by: MKK4 (MAP2K4) {active, O-phospho-L-serine at 257, O-phospho-L-threonine at 261}
Where:
  JNK1-2 = any of Jnk1 (MAPK8), JNK2 (MAPK9)
  JNK1-2-active (MAPK8) {active} = any of Jnk1 (MAPK8) {active, O-phospho-L-threonine at 183, O4'-phospho-L-tyrosine at 185}, JNK2 (MAPK9) {active, O-phospho-L-threonine at 183, O4'-phospho-L-tyrosine at 185}
References, PMID: 10385525, 10791986, 9860979
Leads to: step 10, apoptosis

10.
Inputs: Jun
Outputs: Jun {active, O-phospho-L-serine at 63, O-phospho-L-serine at 73} [nucleus]
Catalysed by: JNK1-2-active (MAPK8) {active}
References, PMID: 18362184, 10385525
Leads to: regulation of cell cycle

11.
Inputs: MEK1 (MAP2K1)
Outputs: MEK1 (MAP2K1) {O-phospho-L-serine at 298}
Catalysed by: PAK1 {active, phosphorylated residue}
References, PMID: 12876277
Leads to: step 28

12.
Inputs: PAK1/betaPIX/PKL/NCK1-2 {form 2}
Outputs: PAK1/betaPIX/PKL/NCK1-2 {form 1}
Location: cytoplasm
Catalysed by: RAC1/GTP {active, form 1}
Where:
  PAK1/betaPIX/PKL/NCK1-2 {form 2} = complex of NCK1-2, PAK1, betaPIX (ARHGEF7), PKL (GIT2)
  NCK1-2 = any of NCK2, NCK1
  PAK1/betaPIX/PKL/NCK1-2 {form 1} = complex of NCK1-2, PAK1 {active}, betaPIX (ARHGEF7), PKL (GIT2)
References, PMID: 12006652
Leads to: step 13

13.
Inputs: PAK1/betaPIX/PKL/NCK1-2 {form 1}
Outputs: PAK1/betaPIX/PKL/NCK1-2 {active}
Location: cytoplasm
Catalysed by: FAK/Src-Yes-Fyn {active, form 2} [focal adhesion]
Where:
  PAK1/betaPIX/PKL/NCK1-2 {active} = complex of NCK1-2, PAK1 {active}, betaPIX (ARHGEF7) {active}, PKL (GIT2) {active, O4'-phospho-L-tyrosine at 286, O4'-phospho-L-tyrosine at 392, O4'-phospho-L-tyrosine at 592}
References, PMID: 10330411, 19776348, 12006652
Leads to: step 34

14.
Inputs: C3G (RAPGEF1)
Outputs: C3G (RAPGEF1) {active}
Catalysed by: FAK/Src-Yes-Fyn/p130 CAS/CRK {active} [focal adhesion]
References, PMID: 10976102
Leads to: step 15

15.
Inputs: RAP1/GDP {inactive} + GTP
Outputs: GDP + Rap1/GTP {active}
Catalysed by: C3G (RAPGEF1) {active}
Where:
  RAP1/GDP {inactive} = complex of GDP, RAP1
  RAP1 = any of RAP1B, RAP1A
  Rap1/GTP {active} = complex of RAP1, GTP
References, PMID: 10976102
Leads to: step 16

16.
Inputs: BRAF
Outputs: BRAF {active}
Catalysed by: Rap1/GTP {active}
References, PMID: 10976102
Leads to: step 17

17.
Inputs: MEK1 (MAP2K1)
Outputs: MEK1 (MAP2K1) {active, O-phospho-L-serine at 218, O-phospho-L-serine at 222}
Catalysed by: BRAF {active}
References, PMID: 10976102
Leads to: step 23

18. Complex assembly
Inputs: NCK1-2 + FAK/Src-Yes-Fyn/p130 CAS {active} [focal adhesion]
Outputs: FAK/Src-Yes-Fyn/p130 CAS/NCK1-2 {active} [focal adhesion]
Where:
  FAK/Src-Yes-Fyn/p130 CAS/NCK1-2 {active} = complex of FAK (PTK2) {active, O4'-phospho-L-tyrosine at 397, O4'-phospho-L-tyrosine at 407, O4'-phospho-L-tyrosine at 576, O4'-phospho-L-tyrosine at 577, O4'-phospho-L-tyrosine at 861, O4'-phospho-L-tyrosine at 925}, p130 CAS (BCAR1) {O4'-phospho-L-tyrosine}, NCK1-2, Src-Yes-Fyn-active (LCK) {active}
References, PMID: 9032297

19. Complex assembly
Inputs: FAK/Src-Yes-Fyn {active, form 2} [focal adhesion] + GRB2/SOS1 {form 1} [cytoplasm]
Outputs: FAK/Src-Yes-Fyn/GRB2/SOS1 {active} [focal adhesion]
Where:
  GRB2/SOS1 {form 1} = complex of Grb2, SOS1
  FAK/Src-Yes-Fyn/GRB2/SOS1 {active} = complex of FAK (PTK2) {active, O4'-phospho-L-tyrosine at 397, O4'-phospho-L-tyrosine at 407, O4'-phospho-L-tyrosine at 576, O4'-phospho-L-tyrosine at 577, O4'-phospho-L-tyrosine at 861, O4'-phospho-L-tyrosine at 925}, SOS1 {active}, Src-Yes-Fyn-active (LCK) {active}, Grb2
References, PMID: 9374537, 9032297, 9148935, 7997267, 9566877, 8816475, 11418135
Leads to: step 20

20.
Inputs: GTP + RRas/GDP {inactive}
Outputs: GDP + RRas/GTP {active} [focal adhesion]
Catalysed by: FAK/Src-Yes-Fyn/GRB2/SOS1 {active} [focal adhesion]
Where:
  RRas/GDP {inactive} = complex of GDP, RRas
  RRas/GTP {active} = complex of GTP, RRas
References, PMID: 9032297, 9148935, 7997267, 12890755
Leads to: step 21

21.
Inputs: RAF1
Outputs: RAF1 {active}
Catalysed by: RRas/GTP {active} [focal adhesion]
References, PMID: 9032297, 9148935, 7997267
Leads to: step 22, step 28

22.
Inputs: MEK1 (MAP2K1)
Outputs: MEK1 (MAP2K1) {active, O-phospho-L-serine at 218, O-phospho-L-serine at 222}
Catalysed by: RAF1 {active}
References, PMID: 9032297, 10976102
Leads to: step 23

23.
Inputs: Erk2 (MAPK1)
Outputs: Erk2 (MAPK1) {active, O-phospho-L-threonine at 185, O4'-phospho-L-tyrosine at 187}
Catalysed by: MEK1 (MAP2K1) {active, O-phospho-L-serine at 218, O-phospho-L-serine at 222}
References, PMID: 9032297, 14743221, 12952943, 9148935, 10777511, 10998418
Leads to: step 24, step 25, step 27

24. Complex assembly
Inputs: m-calpain (CAPN2) + Erk2 (MAPK1) {active, O-phospho-L-threonine at 185, O4'-phospho-L-tyrosine at 187} + FAK/Src-Yes-Fyn {active, form 2} [focal adhesion]
Outputs: FAK/Src-Yes-Fyn/ERK2/m-calpain {active} [focal adhesion]
Where:
  FAK/Src-Yes-Fyn/ERK2/m-calpain {active} = complex of m-calpain (CAPN2) {active}, FAK (PTK2) {active, O4'-phospho-L-tyrosine at 397, O4'-phospho-L-tyrosine at 407, O4'-phospho-L-tyrosine at 576, O4'-phospho-L-tyrosine at 577, O4'-phospho-L-tyrosine at 861, O4'-phospho-L-tyrosine at 925}, Src-Yes-Fyn-active (LCK) {active}, Erk2 (MAPK1) {active, O-phospho-L-threonine at 185, O4'-phospho-L-tyrosine at 187}
References, PMID: 16461767, 15340073, 12932330, 12839996
Leads to: negative regulation of cell adhesion involved in substrate-bound cell migration

25.
Inputs: ETS1
Outputs: ETS1 {active, phosphorylated residue} [nucleus]
Catalysed by: Erk2 (MAPK1) {active, O-phospho-L-threonine at 185, O4'-phospho-L-tyrosine at 187}
References, PMID: 9864370, 11739801
Leads to: step 26

26. Gene expression
Product: Cyclin D1 (CCND1)
Positive regulators: ETS1 {active, phosphorylated residue} [nucleus]
References, PMID: 9864370, 11739801

27.
Inputs: MLCK (MYLK)
Outputs: MLCK (MYLK) {active}
Catalysed by: Erk2 (MAPK1) {active, O-phospho-L-threonine at 185, O4'-phospho-L-tyrosine at 187}
References, PMID: 14743221, 9128257
Leads to: negative regulation of cell adhesion involved in substrate-bound cell migration

28.
Inputs: MEK1 (MAP2K1) {O-phospho-L-serine at 298}
Outputs: MEK1 (MAP2K1) {active, O-phospho-L-serine at 218, O-phospho-L-serine at 222, O-phospho-L-serine at 298}
Catalysed by: RAF1 {active}
References, PMID: 12876277
Leads to: step 29

29.
Inputs: Erk2 (MAPK1)
Outputs: Erk2 (MAPK1) {active, O-phospho-L-threonine at 183, O4'-phospho-L-tyrosine at 185}
Catalysed by: MEK1 (MAP2K1) {active, O-phospho-L-serine at 218, O-phospho-L-serine at 222, O-phospho-L-serine at 298}
References, PMID: 12876277

30. Complex assembly
Inputs: FAK/Src-Yes-Fyn {active, form 2} [focal adhesion] + RasGAP (RASA1)
Outputs: FAK/Src-Yes-Fyn/RasGAP {active} [cell leading edge]
Where:
  FAK/Src-Yes-Fyn/RasGAP {active} = complex of FAK (PTK2) {active, O4'-phospho-L-tyrosine at 397, O4'-phospho-L-tyrosine at 407, O4'-phospho-L-tyrosine at 576, O4'-phospho-L-tyrosine at 577, O4'-phospho-L-tyrosine at 861, O4'-phospho-L-tyrosine at 925}, RasGAP (RASA1), Src-Yes-Fyn-active (LCK) {active}
References, PMID: 19435801
Leads to: step 31

31. Complex assembly
Inputs: FAK/Src-Yes-Fyn/RasGAP {active} [cell leading edge] + p190RhoGAP (ARHGAP35)
Outputs: FAK/Src-Yes-Fyn/RasGAP/p190RhoGAP {active} [cell leading edge]
Where:
  FAK/Src-Yes-Fyn/RasGAP/p190RhoGAP {active} = complex of FAK (PTK2) {active, O4'-phospho-L-tyrosine at 397, O4'-phospho-L-tyrosine at 407, O4'-phospho-L-tyrosine at 576, O4'-phospho-L-tyrosine at 577, O4'-phospho-L-tyrosine at 861, O4'-phospho-L-tyrosine at 925}, RasGAP (RASA1), p190RhoGAP (ARHGAP35) {active, O4'-phospho-L-tyrosine}, Src-Yes-Fyn-active (LCK) {active}
References, PMID: 16308318, 10873807, 19435801, 18773890, 17325207, 11553710
Leads to: step 32

32.
Inputs: RhoA/GTP {active} [cell leading edge]
Outputs: Phosphate + RhoA/GDP {inactive} [cell leading edge]
Catalysed by: FAK/Src-Yes-Fyn/RasGAP/p190RhoGAP {active} [cell leading edge]
Where:
  RhoA/GTP {active} = complex of GTP, RHOA
  RhoA/GDP {inactive} = complex of GDP, RHOA
References, PMID: 16308318, 10873807, 19435801, 18773890, 11553710
Leads to: establishment of cell polarity

33. Complex assembly
Inputs: paxillin (PXN) + FAK/Src-Yes-Fyn {active, form 2} [focal adhesion]
Outputs: FAK/Src-Yes-Fyn/Paxillin {active} [focal adhesion]
Where:
  FAK/Src-Yes-Fyn/Paxillin {active} = complex of FAK (PTK2) {active, O4'-phospho-L-tyrosine at 397, O4'-phospho-L-tyrosine at 407, O4'-phospho-L-tyrosine at 576, O4'-phospho-L-tyrosine at 577, O4'-phospho-L-tyrosine at 861, O4'-phospho-L-tyrosine at 925}, paxillin (PXN) {O4'-phospho-L-tyrosine at 31, O4'-phospho-L-tyrosine at 118}, Src-Yes-Fyn-active (LCK) {active}
References, PMID: 11799401, 10330411, 20308429, 7537852, 7579684, 10521463, 17164291, 7615549, 10512882, 8922390, 10593973
Leads to: step 34

34. Complex assembly
Inputs: PAK1/betaPIX/PKL/NCK1-2 {active} [cytoplasm] + FAK/Src-Yes-Fyn/Paxillin {active} [focal adhesion]
Outputs: FAK/Src-Yes-Fyn/Paxillin/PAK1/betaPIX/PKL/NCK1-2 {active} [cytoplasm]
Where:
  FAK/Src-Yes-Fyn/Paxillin/PAK1/betaPIX/PKL/NCK1-2 {active} = complex of paxillin (PXN) {O4'-phospho-L-tyrosine at 31, O4'-phospho-L-tyrosine at 118}, NCK1-2, PAK1 {active}, FAK (PTK2) {O4'-phospho-L-tyrosine at 397, O4'-phospho-L-tyrosine at 407, O4'-phospho-L-tyrosine at 576, O4'-phospho-L-tyrosine at 577, O4'-phospho-L-tyrosine at 861, O4'-phospho-L-tyrosine at 925}, Src-Yes-Fyn-active (LCK) {active}, betaPIX (ARHGEF7) {active}, PKL (GIT2) {active, O4'-phospho-L-tyrosine at 286, O4'-phospho-L-tyrosine at 392, O4'-phospho-L-tyrosine at 592}
References, PMID: 16000375, 10330411, 19776348, 17325207, 12006652
Leads to: establishment of cell polarity

35.
Inputs: betaPIX (ARHGEF7)
Outputs: betaPIX (ARHGEF7) {active, O4'-phospho-L-tyrosine}
Catalysed by: FAK/Src-Yes-Fyn {active, form 2} [focal adhesion]
References, PMID: 17093062
Leads to: step 36

36. Complex assembly
Inputs: betaPIX (ARHGEF7) {active, O4'-phospho-L-tyrosine} + RAC1/GTP {active, form 1}
Outputs: RAC1/GTP/betaPIX {active} [focal adhesion]
Where:
  RAC1/GTP/betaPIX {active} = complex of betaPIX (ARHGEF7) {active, phosphorylated residue}, Rac1, GTP
References, PMID: 17093062
Leads to: substrate adhesion-dependent cell spreading

37. Complex assembly
Inputs: FAK/Src-Yes-Fyn {active, form 2} [focal adhesion] + JIP3 (MAPK8IP3)
Outputs: FAK/Src-Yes-Fyn/JIP3 {active} [focal adhesion]
Where:
  FAK/Src-Yes-Fyn/JIP3 {active} = complex of JIP3 (MAPK8IP3) {active, O4'-phospho-L-tyrosine}, FAK (PTK2) {active, O4'-phospho-L-tyrosine at 397, O4'-phospho-L-tyrosine at 407, O4'-phospho-L-tyrosine at 576, O4'-phospho-L-tyrosine at 577, O4'-phospho-L-tyrosine at 861, O4'-phospho-L-tyrosine at 925}, Src-Yes-Fyn-active (LCK) {active}
References, PMID: 12226752
Leads to: substrate adhesion-dependent cell spreading

38. Complex assembly
Inputs: FAK/Src-Yes-Fyn {active, form 2} [focal adhesion] + Endophilin-A2 (SH3GL1)
Outputs: FAK/Src-Yes-Fyn/Endophilin-A2 {active} [focal adhesion]
Where:
  FAK/Src-Yes-Fyn/Endophilin-A2 {active} = complex of FAK (PTK2) {active, O4'-phospho-L-tyrosine at 397, O4'-phospho-L-tyrosine at 407, O4'-phospho-L-tyrosine at 576, O4'-phospho-L-tyrosine at 577, O4'-phospho-L-tyrosine at 861, O4'-phospho-L-tyrosine at 925}, Endophilin-A2 (SH3GL1) {O4'-phospho-L-tyrosine at 315}, Src-Yes-Fyn-active (LCK) {active}
References, PMID: 16054026
Leads to: endocytosis

39. Complex assembly
Inputs: FAK/Src-Yes-Fyn {active, form 2} [focal adhesion] + GRB7
Outputs: FAK/Src-Yes-Fyn/GRB7 {active} [focal adhesion]
Where:
  FAK/Src-Yes-Fyn/GRB7 {active} = complex of FAK (PTK2) {active, O4'-phospho-L-tyrosine at 397, O4'-phospho-L-tyrosine at 407, O4'-phospho-L-tyrosine at 576, O4'-phospho-L-tyrosine at 577, O4'-phospho-L-tyrosine at 861, O4'-phospho-L-tyrosine at 925}, GRB7 {O4'-phospho-L-tyrosine at 188, O4'-phospho-L-tyrosine at 338}, Src-Yes-Fyn-active (LCK) {active}
References, PMID: 10446223, 10893408, 19473962, 11418135
Leads to: cell migration

40.
Inputs: BMX
Outputs: BMX {active}
Catalysed by: FAK/Src-Yes-Fyn {active, form 2} [focal adhesion]
References, PMID: 11331870
Leads to: cell migration

41.
Inputs: alpha-actinin (ACTN1)
Outputs: alpha-actinin (ACTN1) {O4'-phospho-L-tyrosine at 12}
Location: cytoplasm
Catalysed by: FAK/Src-Yes-Fyn {active, form 2} [focal adhesion]
References, PMID: 11369769
Leads to: step 42

42. Complex assembly
Inputs: Actin (ACTA1) + alpha-actinin (ACTN1) [cytoplasm] + alpha-actinin (ACTN1) {O4'-phospho-L-tyrosine at 12} [cytoplasm]
Outputs: alpha-actinin/Actin + alpha-actinin (ACTN1) {O4'-phospho-L-tyrosine at 12} [cytoplasm]
Where:
  alpha-actinin/Actin = complex of Actin (ACTA1), alpha-Actinin
  alpha-Actinin = any of ACTN1, ACTN3, ACTN4, ACTN2
References, PMID: 11369769

43. Complex assembly
Inputs: Vinculin (VCL) + FAK/Src-Yes-Fyn {active, form 2} [focal adhesion]
Outputs: FAK/Src-Yes-Fyn/Vinculin {active} [focal adhesion]
Where:
  FAK/Src-Yes-Fyn/Vinculin {active} = complex of Vinculin (VCL), FAK (PTK2) {active, O4'-phospho-L-tyrosine at 397, O4'-phospho-L-tyrosine at 407, O4'-phospho-L-tyrosine at 576, O4'-phospho-L-tyrosine at 577, O4'-phospho-L-tyrosine at 861, O4'-phospho-L-tyrosine at 925}, Src-Yes-Fyn-active (LCK) {active}
References, PMID: 19883375, 15247219

44. Complex assembly
Inputs: FAK/Src-Yes-Fyn {active, form 2} [focal adhesion] + alphav/beta5 Integrin
Outputs: FAK/Src-Yes-Fyn/alphav/beta5 Integrin {active} [focal adhesion]
Where:
  alphav/beta5 Integrin = complex of beta5 Integrin (ITGB5), alphaV Integrin (ITGAV)
  FAK/Src-Yes-Fyn/alphav/beta5 Integrin {active} = complex of beta5 Integrin (ITGB5), FAK (PTK2) {active, O4'-phospho-L-tyrosine at 397, O4'-phospho-L-tyrosine at 407, O4'-phospho-L-tyrosine at 576, O4'-phospho-L-tyrosine at 577, O4'-phospho-L-tyrosine at 861, O4'-phospho-L-tyrosine at 925}, alphaV Integrin (ITGAV), Src-Yes-Fyn-active (LCK) {active}
References, PMID: 11927607

45. Complex assembly
Inputs: Src/PTPD1 + FAK/Src-Yes-Fyn {active, form 2} [focal adhesion]
Outputs: FAK/Src-Yes-Fyn/Src/PTPD1 {active} [focal adhesion]
Where:
  Src/PTPD1 = complex of Src {active, O4'-phospho-L-tyrosine at 419}, PTPD1 (PTPN21)
  FAK/Src-Yes-Fyn/Src/PTPD1 {active} = complex of FAK (PTK2) {active, O4'-phospho-L-tyrosine at 397, O4'-phospho-L-tyrosine at 407, O4'-phospho-L-tyrosine at 576, O4'-phospho-L-tyrosine at 577, O4'-phospho-L-tyrosine at 861, O4'-phospho-L-tyrosine at 925}, Src {active, O4'-phospho-L-tyrosine at 419}, PTPD1 (PTPN21), Src-Yes-Fyn-active (LCK) {active}
References, PMID: 18223254

46.
Inputs: PLCgamma1 (PLCG1)
Outputs: PLCgamma1 (PLCG1) {active}
Catalysed by: FAK/Src-Yes-Fyn {active, form 2} [focal adhesion]
References, PMID: 15657076, 10430888

47.
Inputs: RhoA/GDP {inactive} + GTP
Outputs: GDP + RhoA/GTP {active} [trailing edge]
Catalysed by: FAK (PTK2) {active, O4'-phospho-L-tyrosine at 397} [focal adhesion] | PDZRhoGEF (ARHGEF11) {active, O4'-phospho-L-tyrosine} [trailing edge]
References, PMID: 15039571, 11799111, 20018869, 18303050
Leads to: step 48

48.
Inputs: ROCK2
Outputs: ROCK2 {active} [trailing edge]
Catalysed by: RhoA/GTP {active} [trailing edge]
References, PMID: 18303050
Leads to: cell migration

49.
Inputs: p190RHOGEF (ARHGEF28)
Outputs: p190RHOGEF (ARHGEF28) {active, O4'-phospho-L-tyrosine} [focal adhesion]
Catalysed by: FAK (PTK2) {active, O4'-phospho-L-tyrosine at 397} [focal adhesion]
References, PMID: 12702722, 18195107
Leads to: step 50

50.
Inputs: RhoA/GDP {inactive} + GTP
Outputs: RhoA/GTP {active} [focal adhesion] + GDP
Catalysed by: p190RHOGEF (ARHGEF28) {active, O4'-phospho-L-tyrosine} [focal adhesion]
References, PMID: 12702722, 18195107, 11058585
Leads to: cell migration

51.
Inputs: N-WASP (WASL) {active}
Outputs: N-WASP (WASL) {active, O4'-phospho-L-tyrosine at 256} [cytoplasm]
Catalysed by: FAK (PTK2) {active, O4'-phospho-L-tyrosine at 397} [focal adhesion]
References, PMID: 14676198
Leads to: cell migration

52.
Inputs: PI3K {inactive}
Outputs: PI3K {active, form 1} [focal adhesion]
Catalysed by: FAK (PTK2) {active, O4'-phospho-L-tyrosine at 397} [focal adhesion]
Where:
  PI3K {inactive} = complex of P110-alpha (PIK3CA), PIK3R1
  PI3K {active, form 1} = complex of PIK3R1, P110-alpha (PIK3CA)
References, PMID: 18322799, 18757826, 15166238, 11418135, 15962308, 20038548, 8824286, 10212207, 7983066, 18854312, 8939916, 12502711, 9234699
Leads to: step 53

53. Complex assembly
Inputs: PI3K {active, form 1}
Location: focal adhesion
References, PMID: 18757826, 10521463, 9184223, 18854312, 15166238, 8939916

54. Complex assembly
Inputs: GRAF (ARHGAP26) + FAK (PTK2) {active, O4'-phospho-L-tyrosine at 397} [focal adhesion]
Outputs: FAK/GRAF {active} [focal adhesion]
Where:
  FAK/GRAF {active} = complex of FAK (PTK2), GRAF (ARHGAP26)
References, PMID: 9858476, 8649427
Leads to: step 55

55.
Inputs: RhoA/GTP {active} [plasma membrane]
Outputs: Phosphate + RhoA/GDP {inactive} [plasma membrane]
Catalysed by: FAK/GRAF {active} [focal adhesion]
References, PMID: 9858476

56.
Inputs: alpha5/beta1 Integrin
Outputs: alpha5/beta1 Integrin {active}
Location: integral to membrane
Catalysed by: Talin (TLN1) | FAK (PTK2) {active, O4'-phospho-L-tyrosine at 397} [focal adhesion]
Where:
  alpha5/beta1 Integrin = complex of beta1 integrin (ITGB1), alpha5 Integrin (ITGA5)
  alpha5/beta1 Integrin {active} = complex of beta1 integrin (ITGB1), alpha5 Integrin (ITGA5)
References, PMID: 19297531, 7622520
Leads to: positive regulation of cell adhesion

57. Complex assembly
Inputs: FAK (PTK2) {active, O4'-phospho-L-tyrosine at 397} [focal adhesion] + ASAP1
Outputs: FAK/ASAP1 {active} [focal adhesion]
Where:
  FAK/ASAP1 {active} = complex of FAK (PTK2), ASAP1
References, PMID: 12058076

58. Gene expression
Product: Cyclin D1 (CCND1)
Positive regulators: KLF8 {active} [nucleus]
References, PMID: 12681445, 12820964, 10856236

Genes (63): ACTA1, ACTN1, ACTN2, ACTN3, ACTN4, ARHGAP26, ARHGAP35, ARHGEF11, ARHGEF28, ARHGEF7, ASAP1, BCAR1, BMX, BRAF, CAPN2, CCND1, CRK, DOCK1, ELMO1, ETS1, FYN, GIT2, GRB2, GRB7, ITGA5, ITGAV, ITGB1, ITGB5, JUN, KLF8, LCK, MAP2K1, MAP2K4, MAPK1, MAPK8, MAPK8IP3, MAPK9, MYLK, NCK1, NCK2, PAK1, PIK3CA, PIK3R1, PLCG1, PTK2, PTPN21, PXN, RAC1, RAF1, RAP1A, RAP1B, RAPGEF1, RASA1, RHOA, ROCK2, RRAS, SH3GL1, SOS1, SRC, TLN1, VCL, WASL, YES1

Name of the pathway: Signaling events mediated by focal adhesion kinase
NCI-Nature Pathway Interaction Database fak_pathway

Outcomes:
- apoptosis: negative regulators: JNK1-2-active (MAPK8) {active}
- regulation of cell cycle: positive regulators: Jun {active, O-phospho-L-serine at 63, O-phospho-L-serine at 73}
- substrate adhesion-dependent cell spreading: positive regulators: FAK/Src-Yes-Fyn/JIP3 {active}
- substrate adhesion-dependent cell spreading: positive regulators: RAC1/GTP/betaPIX {active}
- establishment of cell polarity: positive regulators: RhoA/GDP {inactive}
- establishment of cell polarity: positive regulators: FAK/Src-Yes-Fyn/Paxillin/PAK1/betaPIX/PKL/NCK1-2 {active}
- endocytosis: negative regulators: FAK/Src-Yes-Fyn/Endophilin-A2 {active}
- negative regulation of cell adhesion involved in substrate-bound cell migration: positive regulators: MLCK (MYLK) {active}
- negative regulation of cell adhesion involved in substrate-bound cell migration: positive regulators: FAK/Src-Yes-Fyn/ERK2/m-calpain {active}
- positive regulation of cell adhesion: positive regulators: alpha5/beta1 Integrin {active}
- cell migration: positive regulators: FAK/Src-Yes-Fyn/GRB7 {active}
- cell migration: positive regulators: RhoA/GTP {active}
- cell migration: positive regulators: ROCK2 {active}
- cell migration: positive regulators: N-WASP (WASL) {active, O4'-phospho-L-tyrosine at 256}
- cell migration: positive regulators: BMX {active}
- cell migration: positive regulators: RAC1/GTP {active, form 1}